mmu-miR-344d-3p
Mus musculus, miRTarBase

Content: experimentally tested microRNA to target interactions; genes are those of the organism named

Weak evidence from HITS-CLIP, PMID 19536157 (1):
Erc1

Weak evidence from HITS-CLIP, PMID 21258322 (3):
Pfkl Anln Olr1

Weak evidence from HITS-CLIP, PMID 23142080 (14):
- Etv3 (ets variant 3)
- Ocrl (OCRL, inositol polyphosphate-5-phosphatase)
- Rnf6 (ring finger protein (C3H2C3 type) 6)
- Lrig2 (leucine-rich repeats and immunoglobulin-like domains 2)
- Ceacam1 (CEA cell adhesion molecule 1)
- Cd69 (CD69 antigen)
- Mex3b (mex3 RNA binding family member B)
- Znrf1 (zinc and ring finger 1)
- Tex12 (testis expressed 12)
- Ints6 (integrator complex subunit 6)
- Zwint (ZW10 interactor)
- Sox11 (SRY (sex determining region Y)-box 11)
- Slitrk2 (SLIT and NTRK-like family, member 2)
- L3mbtl4 (L3MBTL4 histone methyl-lysine binding protein)

Weak evidence from HITS-CLIP, PMID 23597149 (1):
- Nf2 (neurofibromin 2)

Weak evidence from HITS-CLIP, PMID 25083871 (127):
Tcf21 Ppp4r2 Zmynd8 Strbp Tcf7l2 Rccd1 Arl15 Sri Id2 Ep300 Ikzf5 Lzts3 Nln Lrrc71 Slc8a1 Snx27 Folh1 Rnf166 Synpr Nfib Wnt11 Pm20d2 Smurf2 Rufy2 4921524J17Rik
Pcsk5 Senp3 Slc12a8 Klf12 Gpalpp1 Tbx4 Nup42 Rbms3 Gpc6 Pou4f2 Osbp Nol7 Zfand5 Zc3hav1l Fam151b Tet2 Jade1 Ret Slc7a11 Map1a Dlx3 Slc35a1 Plxnc1 Ttc39b Acbd5
Cxxc5 Plaur Ndnf Lrrtm2 Lin54 Prrx1 Gm8369 Cops7b Timp3 Arhgap11a Nsd3 Slc72a1 Runx1t1 Tfam Crp Tead3 Nadsyn1 Rasal2 Syp Trps1 Zfp148 Usp6nl Cacnb2 Igfbp3 Cbx3
Pten Fbxl20 Has2 Mllt3 Larp1 Etfbkmt Ccdc90b Fzd1 Ppp6r1 Dimt1 Atp2b2 Crebzf Reep5 Shh Ttc17 Tmem100 Eif2s1 Zfp644 Rragb Ctxn3 Plau Ranbp10 Ntrk3 Sort1 Calm1
Ugt2b35 Zbed6 Fsd1l Rassf5 Pcdhb17 Ism1 Fgf16 Wnt3 Fzd5 Tmem161b Hopx Zfp384 Hexim1 Zfp518b Nck2 Trak2 Hoxa11 Grhl3 Nckap5l Trpc7 Akna Wwtr1 Elavl4 Pkib Pcdh20
Zer1 Mpped2
